3-deoxy-D-manno-octulosonate biosynthesis in Leptospira interrogans serogroup Icterohaemorrhagiae serovar Lai (strain 56601)

Class: Carbohydrate biosynthesis

Sub-pathway: 3-deoxy-D-manno-octulosonate from D-ribulose 5-phosphate
Step 2 of 3: 2-dehydro-3-deoxyphosphooctonate aldolase, gene kdsA (LA_2408), UniProt Q8F3J4, EC 2.5.1.55
  D-arabinose 5-phosphate + phosphoenolpyruvate + H2O = 3-deoxy-alpha-D-manno-2-octulosonate-8-phosphate + phosphate [RHEA:14053]
  Location: Cytoplasm
  Evidence for the pathway: by sequence model
